RHEA:38315: 3-hydroxybenzoate synthase

Enzyme classification: EC 4.1.3.45, 3-hydroxybenzoate synthase
Equation: chorismate = 3-hydroxybenzoate + pyruvate
Left side:
- chorismate [chorismate(2−)]: CHEBI:29748; formula C10H8O6, charge -2; SMILES C=C(O[C@@H]1C=C(C(=O)[O-])C=C[C@H]1O)C(=O)[O-]
Right side:
- 3-hydroxybenzoate: CHEBI:16193; formula C7H5O3, charge -1; SMILES O=C([O-])c1cccc(O)c1
- pyruvate: CHEBI:15361; formula C3H3O3, charge -1; SMILES CC(=O)C(=O)[O-]
Reaction SMILES (left to right): C=C(O[C@@H]1C=C(C(=O)[O-])C=C[C@H]1O)C(=O)[O-]>>O=C([O-])C1=CC(O)=CC=C1.CC(=O)C(=O)[O-]
Status: approved, chemically balanced.
Cross-references: KEGG R10597; MetaCyc RXN-14940

Enzymes curated in Swiss-Prot (1 proteins, 1 organisms):
- Streptomyces hygroscopicus: 3-hydroxybenzoate synthase (O30478; experimental; PMID:21383123, PMID:26247872)

Literature: PMID:21383123, PMID:23824670, PMID:23113660
